Pathway figure: Central metabolic pathway of representative carbon sources in model iZBM1060 (detailed information on enzyme information and reactions are presented in Supplementary Table )
Paper: Reconstruction and Analysis of a Genome-Scale Metabolic Model of Ganoderma lucidum for Improved Extracellular Polysaccharide Production. Zhongbao Ma, et al. Front Microbiol. 2018;9:3076. PMC6298397, FIGURE 3
Candidate Homo sapiens genes, from OCR of the figure and alias matching: ME2, GIP, MAL, KDR, CIT
